Curated chemical-gene interactions, Comparative Toxicogenomics Database
Organism: Chlorocebus aethiops

Interactions in context:
- the compound inhibits the reaction [cyclohexyl methylphosphonofluoridate results in decreased activity of ACHE protein] (PMID 18555982)
- the compound inhibits the reaction [S-(N,N-diethylaminoethyl) isobutyl methylphosphothiolate results in decreased activity of ACHE protein] (PMID 18555982)
- the compound inhibits the reaction [Soman results in decreased activity of ACHE protein] (PMID 18555982)

Compound: N,N'-monomethylenebis(pyridiniumaldoxime) (MeSH C005514)
